Reaction: 5,10-methylenetetrahydromethanopterin (MNXM1103747) + coenzyme gamma-F420-2 (MNXM1364225) = Reduced coenzyme F420 (MNXM1370085) + 3 H(+) (MNXM1) + 5,10-methenyl-5,6,7,8-tetrahydromethanopterin (MNXM740011)
Mass and charge balanced.
Compounds:
- 5,10-methylenetetrahydromethanopterin (MNXM1103747; chebi:57818), C31H42N6O16P, charge -3, SMILES C[C@@H]1NC2=C(C(=O)NC(N)=N2)N2CN(C3=CC=C(C[C@H](O)[C@H](O)[C@H](O)CO[C@H]4O[C@H](COP(=O)([O-])O[C@@H](CCC(=O)[O-])C(=O)[O-])[C@@H](O)[C@H]4O)C=C3)[C@H](C)[C@@H]12
- coenzyme gamma-F420-2 (MNXM1364225; chebi:16848), C29H36N5O18P, charge 0, SMILES C[C@H](OP(=O)(O)OC[C@@H](O)[C@@H](O)[C@@H](O)CN1C2=CC(O)=CC=C2C=C2C(=O)NC(=O)N=C21)C(=O)N[C@@H](CCC(=O)N[C@@H](CCC(=O)O)C(=O)O)C(=O)O
- Reduced coenzyme F420 (MNXM1370085; seedM:cpd00792), C29H34N5O18P, charge -4, SMILES C[C@H](OP(=O)([O-])OC[C@@H](O)[C@@H](O)[C@@H](O)CN1C2=CC(O)=CC=C2CC2C(=O)NC(=O)N=C21)C(=O)N[C@@H](CCC(=O)N[C@@H](CCC(=O)[O-])C(=O)[O-])C(=O)[O-]
- H(+) (MNXM1; mnx:PROTON), H, charge 1, SMILES [H+]
- 5,10-methenyl-5,6,7,8-tetrahydromethanopterin (MNXM740011; chebi:58337), C31H41N6O16P, charge -2, SMILES C[C@@H]1NC2=C(C(=O)NC(N)=N2)[N+]2=CN(C3=CC=C(C[C@H](O)[C@H](O)[C@H](O)CO[C@H]4O[C@H](COP(=O)([O-])O[C@@H](CCC(=O)[O-])C(=O)[O-])[C@@H](O)[C@H]4O)C=C3)[C@H](C)[C@@H]12

The same reaction in each source database:
- ModelSEED: 2 H+ + Coenzyme F420 + 5,10-Methylenetetrahydromethanopterin = Reduced coenzyme F420 + 5,10-Methenyltetrahydromethanopterin

Names: 5,10-Methylenetetrahydromethanopterin:coenzyme-F420 oxidoreductase; R04456; 5,10-methenyltetrahydromethanopterin hydrogenase; methylenetetrahydromethanopterin dehydrogenase
EC numbers: 1.12.98.2 (5,10-methenyltetrahydromethanopterin hydrogenase); 1.5.98.1 (methylenetetrahydromethanopterin dehydrogenase); 1.5.99.9 (Transferred entry: 1.5.98.1)
Source identifiers: ModelSEED rxn03079
MetaNetX MNXR192162
